Reaction: (S)-ureidoglycolate urea-lyase (glyoxylate-forming)
KEGG reaction R00776

## Equation
(S)-Ureidoglycolate <=> Glyoxylate + Urea

## Compounds
- Glyoxylate (C00048, C2H2O3)
- Urea (C00086, CH4N2O)
- (S)-Ureidoglycolate (C00603, C3H6N2O4)

## Substrate-product pairs
- Glyoxylate / (S)-Ureidoglycolate (RC00153)
- Urea / (S)-Ureidoglycolate (RC00379)

## Pathways
- Purine metabolism (map00230)
- Metabolic pathways (map01100)

## Enzymes
- ureidoglycolate lyase (EC 4.3.2.3)

## Orthologs
- ureidoglycolate lyase (allA, K01483): budding yeast DAL3; E. coli allA
- ureidoglycolate lyase (ugl, K16856)

## Cross-references
- RHEA: 11307
